Regulon: ArgR regulon
Species: Vibrio harveyi ATCC BAA-1116
Database: RegPrecise 3
Biological process: Arginine biosynthesis; Arginine degradation
Effector: Arginine
Regulator family: ArgR
Regulator locus tag: VIBHAR_00794
Regulog: ArgR - Vibrionales
Regulator type: Transcription factor
Regulation mode: repressor (activator)
Size: 11 genes in 7 operons
Method: comparative genomics reconstruction; positions are relative to the first gene's start codon

Regulated operons:
- argF. Sites: TAAAAATAATCATTCACA at -83 (score 3.9); AAAGCATTTATATGTTTT at -62 (score 4.3); AATGCTTTTATTCTTTAT at -44 (score 3.4). Genes: argF (VIBHAR_03645): Ornithine carbamoyltransferase (EC 2.1.3.3).
- arcA. Site: AAAGAATAAAAACGCACT at -194 (score 4.4). Genes: arcA (VIBHAR_03644): Arginine deiminase (EC 3.5.3.6).
- argH. Sites: CATGAATAAATATGTAAA at -158 (score 4.4); ATTGAATTTCTACTTTAT at -137 (score 3.8). Genes: argH (VIBHAR_00040): Argininosuccinate lyase (EC 4.3.2.1) / N-acetylglutamate synthase (EC 2.3.1.1).
- argC-argB-argG. Sites: AACACATATTAAATCATA at -99 (score 4.3); AATGAATAAAAAATCAAA at -78 (score 4.8). Genes: argC (VIBHAR_00043): N-acetyl-gamma-glutamyl-phosphate reductase (EC 1.2.1.38); argB (VIBHAR_00042): Acetylglutamate kinase (EC 2.7.2.8); argG (VIBHAR_00041): Argininosuccinate synthase (EC 6.3.4.5).
- argE. Sites: TTTGATTTTTTATTCATT at -84 (score 4.5); TATGATTTAATATGTGTT at -63 (score 4.2). Genes: argE (VIBHAR_00044): Acetylornithine deacetylase (EC 3.5.1.16).
- argD-astA-astD. Site: GGCGCATAAATAATCATA at -195 (score 4). Genes: argD (VIBHAR_00079): Acetylornithine aminotransferase (EC 2.6.1.11) / N-succinyl-L,L-diaminopimelate aminotransferase (EC 2.6.1.17) / Succinylornithine transaminase (EC 2.6.1.81); astA (VIBHAR_00078): Arginine N-succinyltransferase (EC 2.3.1.109); astD (VIBHAR_00077): Succinylglutamic semialdehyde dehydrogenase (EC 1.2.1.71).
- argA. Sites: ATTGAATAAGAAGACAAT at -43 (score 3.9); AAAGCATAAATAAACACA at -22 (score 4.5). Genes: argA (VIBHAR_03295): N-acetylglutamate synthase (EC 2.3.1.1).
